A KEGG ortholog group

[Functional classification]
* KEGG Orthology (KO) > Brite Hierarchies > Protein families: signaling and cellular processes > G protein-coupled receptors
* G protein-coupled receptors > Rhodopsin family > Chemokine > Chemokine like

This ortholog is chemokine-like receptor 1.
KEGG ortholog K04245
Symbol: CMKLR1

[Genes in model organisms]
* Homo sapiens (human): CMKLR1
* Mus musculus (house mouse): Cmklr1
* Rattus norvegicus (rat): Cmklr1
* Danio rerio (zebrafish): cmklr1, fpr1, 795147, cmklrl2, cmklr1l1

[Cross-references]
* TC: 9.A.14.13.15

[References]
* Methner A et al. A novel G protein-coupled receptor with homology to neuropeptide and chemoattractant receptors expressed during bone development. Biochem Biophys Res Commun 233:336-42 (1997) PMID:9144535
